Reaction: H2O + 4-Methylumbelliferyl-beta-D-xylopyranoside <-> beta-D-Xylose + 4-Methylumbelliferone (SABIO-RK)
MetaNetX Reaction: MNXR133104

Aspergillus awamori: xylan 1,4-beta-xylosidase (EC 3.2.1.37).
  H2O + 4-Methylumbelliferyl-beta-D-xylopyranoside => 4-Methylumbelliferone + beta-D-Xylose; rate law Michaelis-Menten; pKa 7.53, kcat/Km(4-Methylumbelliferyl-beta-D-xylopyranoside) 1.266e+05 ± 1e+04 M^-1 s^-1, Km(4-Methylumbelliferyl-beta-D-xylopyranoside) 0.00014 ± 1e-05 M, kcat 17.7 ± 1.5 s^-1
Cellvibrio japonicus: endo-1,4-beta-xylanase (EC 3.2.1.8), xyn11A (Q59674). Source: Substrate specificity in glycoside hydrolase family 10. Tyrosine 87 and leucine 314 play a pivotal role in discriminating between glucose and xylose binding in the proximal active site of Pseudomonas cellulosa xylanase 10A (PMID 10767281).
  4-Methylumbelliferyl-beta-D-xylopyranoside + H2O => beta-D-Xylose + 4-Methylumbelliferone
  4-Methylumbelliferyl-beta-D-xylopyranoside + H2O => 4-Methylumbelliferone + beta-D-Xylose; recombinant; pH 7.2, 37 °C; Km(4-Methylumbelliferyl-beta-D-xylopyranoside) 0.262 ± 0.038 M, kcat/Km(4-Methylumbelliferyl-beta-D-xylopyranoside) 21.67 M^-1 s^-1, kcat 5.617 ± 0.95 s^-1
  4-Methylumbelliferyl-beta-D-xylopyranoside + H2O => 4-Methylumbelliferone + beta-D-Xylose
  H2O + 4-Methylumbelliferyl-beta-D-xylopyranoside => beta-D-Xylose + 4-Methylumbelliferone
Geobacillus stearothermophilus: xylan 1,4-beta-xylosidase (EC 3.2.1.37), xynB2 (Q09LZ0). Source: Identification of the catalytic residues in family 52 glycoside hydrolase, a beta-xylosidase from Geobacillus stearothermophilus T-6 (PMID 12738774).
  H2O + 4-Methylumbelliferyl-beta-D-xylopyranoside => 4-Methylumbelliferone + beta-D-Xylose; recombinant; pH 7, 40 °C; kcat 80 s^-1, Km(4-Methylumbelliferyl-beta-D-xylopyranoside) 0.00035 M, kcat/Km(4-Methylumbelliferyl-beta-D-xylopyranoside) 2.3e+05 M^-1 s^-1
  4-Methylumbelliferyl-beta-D-xylopyranoside + H2O => 4-Methylumbelliferone + beta-D-Xylose
Geobacillus stearothermophilus: xylan 1,4-beta-xylosidase (EC 3.2.1.37), xynB (Q9ZFM2). Source: Biochemical characterization and identification of the catalytic residues of a family 43 beta-D-xylosidase from Geobacillus stearothermophilus T-6 (PMID 15628881).
  4-Methylumbelliferyl-beta-D-xylopyranoside + H2O => 4-Methylumbelliferone + beta-D-Xylose; recombinant; pH 7, 40 °C; kcat/Km(4-Methylumbelliferyl-beta-D-xylopyranoside) 7700 M^-1 s^-1, kcat 20 s^-1, Km(4-Methylumbelliferyl-beta-D-xylopyranoside) 0.0026 M
Homo sapiens: beta-glucosidase (EC 3.2.1.21), GBA3 (Q9H227). Source: Purification and characterization of a cytosolic broad specificity beta-glucosidase from human liver (PMID 6796580).
  4-Methylumbelliferyl-beta-D-xylopyranoside + H2O => 4-Methylumbelliferone + beta-D-Xylose; tissue liver; rate law Michaelis-Menten; pH 5.5, 37 °C; concentration(4-Methylumbelliferyl-beta-D-xylopyranoside) 0 to 0.003 M, Km(4-Methylumbelliferyl-beta-D-xylopyranoside) 0.00034 M, Vmax 2.306e-05 mol s^-1 g^-1